Pathway: melatonin biosynthesis
Organism: Mesocricetus auratus (Golden hamster)

Class: Aromatic compound metabolism

Sub-pathway: melatonin from serotonin
Step 1 of 2: Serotonin N-acetyltransferase, gene AANAT, UniProt Q9R0A9, EC 2.3.1.87
  a 2-arylethylamine + acetyl-CoA = an N-acetyl-2-arylethylamine + CoA + H(+) [RHEA:20497]
  serotonin + acetyl-CoA = N-acetylserotonin + CoA + H(+) [RHEA:25217]
  tryptamine + acetyl-CoA = N-acetyltryptamine + CoA + H(+) [RHEA:66196]
  2-phenylethylamine + acetyl-CoA = N-(2-phenylethyl)acetamide + CoA + H(+) [RHEA:66148]
  tyramine + acetyl-CoA = N-acetyltyramine + CoA + H(+) [RHEA:66136]
  Location: Cytoplasm
  Function: Catalyzes the N-acetylation of serotonin to N-acetylserotonin, the penultimate step in melatonin biosynthesis. It is the key regulatory enzyme controlling the circadian rhythm of melatonin production in the pineal gland. In addition to serotonin, AANAT acetylates several other arylalkylamines, including tryptamine, 2-phenylethylamine, and tyramine.
